Mybbp1a: innate immunity interactions
Curated in InnateDB. Organism: Mus musculus.

- Complex of 6 interactors (physical association). tandem affinity purification, fibroblast, embryonic fibroblast cell line, PMID 17623278